Organism: Rhodopirellula baltica (strain DSM 10527 / NCIMB 13988 / SH1)

Sub-pathway: 1-deoxy-D-xylulose 5-phosphate from D-glyceraldehyde 3-phosphate and pyruvate
Step 1 of 1: 1-deoxy-D-xylulose-5-phosphate synthase, gene dxs (RB2143), UniProt Q7UWB7, EC 2.2.1.7
  D-glyceraldehyde 3-phosphate + pyruvate + H(+) = 1-deoxy-D-xylulose 5-phosphate + CO2 [RHEA:12605]
  Cofactors: Mg(2+), thiamine diphosphate
  Function: Catalyzes the acyloin condensation reaction between C atoms 2 and 3 of pyruvate and glyceraldehyde 3-phosphate to yield 1-deoxy-D-xylulose-5-phosphate (DXP).
  Evidence for the pathway: by sequence model

Pathway: 1-deoxy-D-xylulose 5-phosphate biosynthesis (metabolic intermediate biosynthesis) in Rhodopirellula baltica (strain DSM 10527 / NCIMB 13988 / SH1).
